carbon tetrachloride degradation I (MetaCyc pathway; reactions matched in BKMS-react)

1. chloroform + reduced acceptor = dichloromethane + chloride + acceptor
   enzyme: tetrachloroethene reductive dehalogenase (EC 1.21.99.5); no enzyme assigned
   note: natural substrates, generic
   ids: MetaCyc R526-RXN; BRENDA BS443286
2. carbon tetrachloride + reduced putidaredoxin [iron-sulfur] cluster + H+ + dioxygen = chloroform + chloride + oxidized putidaredoxin [iron-sulfur] cluster + H2O
   enzyme:  (EC 1.14.15)
   note: natural substrates, generic
   ids: MetaCyc R525-RXN
3. dichloromethane + reduced two electron carrier = methyl chloride + chloride + oxidized electron carrier + H+
   enzyme: no enzyme assigned
   note: natural substrates, generic
   ids: MetaCyc R527-RXN
4. methyl chloride + reduced two electron carrier = methane + chloride + oxidized electron carrier + H+
   enzyme: no enzyme assigned
   note: natural substrates, generic
   ids: MetaCyc RXN-8410
Gene names in square brackets are Swiss-Prot proteins with that EC number.